Complex: AP-2 Adaptor complex, alpha1 variant
Organism: Homo sapiens
Complex Portal accession: CPX-5149
Also called: AP-2 complex; AP-2 complex, alpha-A variant; AP-2 complex, alpha-1 variant; Adaptor protein complex 2
Assembly: Heterotetramer

Adaptor complex that links clathrin to the membrane surface of a vesicle, and the cargo receptors during receptor/clathrin mediated endocytosis. Together with CLASP proteins (a family of microtubule-associated proteins involved in attachment of microtubules to the cell cortex), it binds to the phosphatidylinositol 4,5-bisphosphate (PIP2) moieties of the inner side of the plasma membrane, recognizes LL and Y-X-X-Phi (Phi = hydrophobic residue) endocytosis signal motifs within the cytosolic tails of transmembrane cargo molecules and serves as a cargo receptor to selectively sort the membrane proteins involved in receptor-mediated endocytosis. It also seems to play a role in the recycling of synaptic vesicle membranes from the presynaptic surface. Mutations in AP2S1 and AP2M1 have been identified as cause of familial hypocalciuric hypercalcemia (FHH) type 3 and epileptic encephalopathy, respectively. AP2A1 has been identified as a gene locus that is linked to Alzheimer’s disease.

Properties: Member of the adaptor protein (AP) complex family, which includes AP-1, AP-2, AP-3, AP-4 and AP-5 complex. All AP complexes are made of four different types of adaptin chains: one small sigma chain; one medium mu chain; and two large chains, a beta and gamma in AP-1, alpha in AP-2, delta in AP-3, epsilon in AP-4 and zeta in AP-5. AP complexes also share similar structure, constituted of an 90 x 70 x 70 A globular core or head flanked by two approximately 30 A globular appendages or ears. The stalk or hinge that joins the head to the ears is thought to be flexible because the disposition of the ears with respect to the head can vary.

Gene Ontology: vesicle-mediated transport (GO:0016192); clathrin binding (GO:0030276); cargo adaptor activity (GO:0140312); clathrin-dependent endocytosis (GO:0072583); postsynaptic neurotransmitter receptor internalization (GO:0098884); cytoplasmic side of plasma membrane (GO:0009898); AP-2 adaptor complex (GO:0030122)

Components:
- AP2A1 (AP-2 complex subunit alpha-1, UniProt O95782), 1 copy
- AP2S1 (AP-2 complex subunit sigma, UniProt P53680), 1 copy
- AP2B1 (AP-2 complex subunit beta, UniProt P63010), 1 copy
- AP2M1 (AP-2 complex subunit mu, UniProt Q96CW1), 1 copy

Disease: Alzheimer's disease [MONDO:0004975]: A progressive, neurodegenerative disease characterized by loss of function and death of nerve cells in several areas of the brain leading to loss of cognitive function such as memory and language.; Familial hypocalciuric hypercalcemia type 3 [MONDO:0010926]: Any familial hypocalciuric hypercalcemia in which the cause of the disease is a mutation in the AP2S1 gene.; epileptic encephalopathy [HP:0200134]: The presence of Neurofibromas in the subcutis.
Reactome: R-HSA-167712, R-HSA-5138453, R-HSA-177480
Evidence: biological system reconstruction evidence based on inference from background scientific knowledge used in manual assertion (ECO:0005547)
References: PMID 10611976, PMID 31671891, PMID 29184887